Octadecanoid formation from linoleic acid
Organism: Homo sapiens. WikiPathways WP5324.
Classified as: linoleic acid metabolic pathway; lipid metabolic pathway; lipid signaling pathway

The main enzymatic processes involved in the formation of 18-carbon fatty acids from linoleic acid.

Interactions (the order is not curated; it follows the arrows of the diagram):
1. Linoleic acid => 11(R)-HODE (catalysed by (CYP2C19, CYP1A2, CYP3A4, CYP2C8, CYP2C9); Rhea 52285; EC:1.14.14.1; PMID 9435160)
2. Linoleic acid => 13-HODE (both forms) (catalysed by (PGTS2 (PTGS2), PGTS1 (PTGS1)); Rhea 50861; EC:1.14.99.1; PMID 9448728)
3. Linoleic acid => 9-HODE (both forms) (catalysed by (PGTS2 (PTGS2), PGTS1 (PTGS1)); Rhea 50865; EC:1.14.99.1; PMID 9448728)
4. Linoleic acid => 9(S)-HODE (catalysed by (PGTS2 (PTGS2), PGTS1 (PTGS1)); Rhea 75459; EC:1.14.99.1; PMID 9448728)
5. Linoleic acid => 13(R)-HODE (catalysed by (PGTS2 (PTGS2), PGTS1 (PTGS1)); Rhea 75455; EC:1.14.99.1; PMID 9448728)
6. Linoleic acid => 13(S)-HODE (catalysed by (PGTS2 (PTGS2), PGTS1 (PTGS1)); Rhea 75451; EC:1.14.99.1; PMID 9448728)
7. Linoleic acid => 9(R)-HODE (catalysed by (PGTS2 (PTGS2), PGTS1 (PTGS1)); Rhea 75447; EC:1.14.99.1; PMID 9448728)
8. Linoleic acid => 11(S)-HODE (catalysed by (CYP2C19, CYP1A2, CYP3A4, CYP2C8, CYP2C9); Rhea 18994; EC:1.13.11.45; PMID 9435160)
9. Linoleic acid => 18-HODE (catalysed by CYP4A11; Rhea 60581; EC:1.14.14.80; PMID 10553002)
10. Linoleic acid => 17-HODE (catalysed by CYP2C9; Rhea 60933; EC:1.14.14.80)
11. Linoleic acid => 16-HODE (catalysed by CYP2C9; EC:1.14.14.80; PMID 9866708)
12. Linoleic acid => 12(Z)-10-HOME (catalysed by CLA-HY; PMID 24127592)
13. Linoleic acid => 9(10)-EpOME (catalysed by CYP2C9; EC:1.14.14.80; PMID 9866708)
14. Linoleic acid => 12(13)-EpOME (catalysed by CYP2C9; EC:1.14.14.80; PMID 9866708)
15. Linoleic acid => 9(R)-HpODE (catalysed by ALOX12B; EC:1.13.11; PMID 21558561)
16. Linoleic acid => 13(S)-HpODE (catalysed by ALOX15; Rhea 22781; EC:1.13.1.12)
17. 12(Z)-10-HOME => 12(Z)-10-KOME (catalysed by CLA-DH; PMID 24127592)
18. 12(Z)-10-HOME => 10(E),12(Z)-ODE (PMID 24127592)
19. 12(Z)-10-KOME => 11(E)-10-KOME (catalysed by CLA-DC; PMID 24127592)
20. 11(E)-10-KOME => 10-KODA (catalysed by CLA-ER; PMID 24127592)
21. 11(E)-10-KOME => 11(E)-10-HOME (catalysed by CLA-HY; PMID 24127592)
22. 10-KODA => 10-HODA (catalysed by CLA-DH; PMID 24127592)
23. 10-HODA => 9(Z)-OME Oleic Acid (catalysed by CLA-HY; PMID 24127592)
24. 10-HODA => 10(E)-OME (PMID 24127592)
25. 11(E)-10-HOME -> 9(Z)-11(E)-ODE Rumenic Acid (PMID 24127592)
26. 11(E)-10-HOME => 9(E),11(E)-ODE Mangold's acid (catalysed by CLA-HY; PMID 24127592)
27. 9(10)-EpOME => 9,10-DiHOME (catalysed by EPHX3; Rhea 44033; EC:3.3.2.10; PMID 22798687)
28. 12(13)-EpOME => 12,13-DiHOME (catalysed by EPHX3; Rhea 44037)
29. 9(R)-HpODE => 13-OH-9(10)-EpOME (catalysed by ALOXE3; EC:5.4.4.7)
30. 9(R)-HpODE => 11-OH-9(10)-EpOME (catalysed by ALOXE3; EC:5.4.4.7)
31. 9(R)-HpODE => 9(R)-HODE (catalysed by GPX4)
32. 9(R)-HpODE => 9,10-epoxy-13-hydroxy-11-octadecenoic acid (catalysed by ALOXE3; EC:5.4.4.7; PMID 21558561)
33. 13-OH-9(10)-EpOME => 13-oxo-9(10)EpOME (catalysed by Unidentified dehydrogenase(s))
34. 11-OH-9(10)-EpOME => 11-Oxo-9(10)-EpOME (catalysed by Unidentified dehydrogenase(s))
35. 9(R)-HODE => 9-KODE (catalysed by Unidentified dehydrogenase(s))
36. 9,10-epoxy-13-hydroxy-11-octadecenoic acid => 9,10,13-TriHOME 8 isomers (catalysed by Unidentified dehydrogenase(s))
37. 13(S)-HpODE => 11OH-12,13-EpOME (catalysed by ALOXE3; Rhea 50213; EC:5.4.4.7)
38. 13(S)-HpODE => 13(S)-HODE (catalysed by GPX4; Rhea 48889; EC:1.11.1.12)
39. 13(S)-HpODE => 9OH-12,13-EpOME (catalysed by ALOXE3; EC:5.4.4.7)
40. 11OH-12,13-EpOME -> 11-oxo-12(13)-EpOME (catalysed by Unidentified dehydrogenase(s))
41. 13(S)-HODE => 13-KODE (catalysed by Unidentified dehydrogenase(s); Rhea 48717)
42. 9OH-12,13-EpOME => 9-oxo-12(13)EpOME (catalysed by Unidentified dehydrogenase(s))
43. 9OH-12,13-EpOME => 9,12,13-TRiHomes 8 isomers

Genes and proteins (14): CYP2C19, ALOXE3, CYP1A2, GPX4, CYP3A4, PTGS2, ALOX12B, PTGS1, CYP2C8, cla-hy, CYP2C9, CYP4A11, ALOX15, EPHX3

Metabolites: 9(R)-HODE, 9,10-epoxy-13-hydroxy-11-octadecenoic acid, 11-Oxo-9(10)-EpOME, 10-KODA, 9(10)-EpOME, 10-HODA, 9(S)-HODE, 17-HODE, Linoleic acid, 9-KODE, 9(E),11(E)-ODE Mangold's acid, 13-oxo-9(10)EpOME, 12(Z)-10-KOME, 13-KODE, 9,12,13-TRiHomes 8 isomers, 9,10-DiHOME, 13(S)-HpODE, 10(E)-OME, 11-OH-9(10)-EpOME, 9-oxo-12(13)EpOME, 11(E)-10-HOME, 9OH-12,13-EpOME, 11OH-12,13-EpOME, 13-HODE (both forms), 11(E)-10-KOME, 12,13-DiHOME, 12(Z)-10-HOME, 11-oxo-12(13)-EpOME, 11(S)-HODE, 9-HODE (both forms), 9(Z)-OME Oleic Acid, 16-HODE, 9(R)-HpODE, 13(S)-HODE, 13(R)-HODE, 11(R)-HODE, 9,10,13-TriHOME 8 isomers, 10(E),12(Z)-ODE, 12(13)-EpOME, 18-HODE, 9(Z)-11(E)-ODE Rumenic Acid, 13-OH-9(10)-EpOME

Diagram labels: Gut bacteria, e.g. Lactiplantibacillus plantarum
Notes on components:
- 9-HODE (both forms): Mixture of R and S LMFA02000036/LMFA02000188
Literature for components:
- 11-Oxo-9(10)-EpOME: PMID 28831021
- 11-OH-9(10)-EpOME: PMID 28831021
- 16-HODE: PMID 9866708
- CYP2C9: PMID 9866708
References:
- Zheng Y et al. (2011) Lipoxygenases mediate the effect of essential fatty acid in skin barrier formation: a proposed role in releasing omega-hydroxyceramide for construction of the corneocyte lipid envelope. J Biol Chem. PMID 21558561
- Quaranta A et al. (2022) The octadecanoids: an emerging class of lipid mediators. Biochem Soc Trans. PMID 36454542
- Hamberg M (1998) Stereochemistry of oxygenation of linoleic acid catalyzed by prostaglandin-endoperoxide H synthase-2. Arch Biochem Biophys. PMID 9448728
- Bylund J et al. (1998) Cytochromes P450 with bisallylic hydroxylation activity on arachidonic and linoleic acids studied with human recombinant enzymes and with human and rat liver microsomes. J Pharmacol Exp Ther. PMID 9435160
- Decker M et al. (2012) EH3 (ABHD9): the first member of a new epoxide hydrolase family with high activity for fatty acid epoxides. J Lipid Res. PMID 22798687
- Kishino S et al. (2013) Polyunsaturated fatty acid saturation by gut lactic acid bacteria affecting host lipid composition. Proc Natl Acad Sci U S A. PMID 24127592
- Adas F et al. (1999) Requirement for omega and (omega;-1)-hydroxylations of fatty acids by human cytochromes P450 2E1 and 4A11. J Lipid Res. PMID 10553002
- Ramsden CE et al. (2017) A systems approach for discovering linoleic acid derivatives that potentially mediate pain and itch. Sci Signal. PMID 28831021
- Bylund J et al. (1998) Analysis of cytochrome P450 metabolites of arachidonic and linoleic acids by liquid chromatography-mass spectrometry with ion trap MS. Anal Biochem. PMID 9866708